Curated chemical-gene interactions, Comparative Toxicogenomics Database (part 2 of 7)
Organism: Mus musculus

- Coq10b, Coq5, Coq8b, Coq9, Corin, Coro1b, Coro2a, Cotl1, Cox11, Cox17, Cox6a1, Cox7c, Cpap, Cpe, Cpeb1, Cplx2, Cpm, Cpne3, Cpq, Cpsf4l, Cracr2b, Crbn, Crcp, Crebl2, Crebrf, Creld1, Crhr2, Crim1, Cript, Crtap, Cry2, Cryaa, Crybg1, Crym, Cryz, Cryzl2, Csf1r, Csf2ra, Csnk1g3, Csprs, Cst3, Ctdsp2, Ctif, Ctla2b, Ctsb, Ctss, Ctxn1, Cul7, Cuta, Cutal, Cux2, Cwf19l1, Cxcl10, Cxcl9, Cyb5a, Cyb5r3, Cyba, Cybb, Cyp1a1, Cyp1a2, Cyp2a12, Cyp2a22, Cyp2a4, Cyp2a5, Cyp2b10, Cyp2b13, Cyp2b9, Cyp2c23, Cyp2c29, Cyp2c37, Cyp2c40, Cyp2c50, Cyp2c54, Cyp2c68, Cyp2c70, Cyp2d12, Cyp2d22, Cyp2d40, Cyp2g1, Cyp2j11, Cyp2j5, Cyp2r1, Cyp39a1, Cyp3a16, Cyp3a41a, Cyp3a41b, Cyp3a44, Cyp46a1, Cyp4a12b, Cyp4a32, Cyp4f14, Cyp4f15, Cyp4v3, Cyria, Cyth1, D16Ertd472e, D17H6S56E-5, D2hgdh, D5Ertd579e, Daam1, Dab2, Dap3, Dars1, Dazap1, Dbi, Dbn1, Dbp, Dbt, Dcaf12l1, Dck, Dclk1, Dclk3, Dclre1a, Dct, Dctn3, Dctn4, Dctpp1, Dcun1d3, Ddhd2, Ddost, Ddt, Ddx17, Ddx20, Ddx24, Ddx5, Ddx59, Ddx60, Decr2, Depdc1b, Dera, Derl3, Dhfr, Dhrs1, Dhrs3, Dhrs7, Dhtkd1, Dhx58, Dimt1, Disp1, Dkk4, Dlg1, Dlgap1, Dll1, Dmac2, Dmbt1, Dmd, Dmwd, Dnaaf9, Dnai3, Dnaja1 (PMID 39298647)
- Dnajb6, Dnajc3, Dnajc4, Dnajc6, Dnase1l3, Dntt, Dock10, Dock8, Dok1, Dop1b, Dpm1, Dpp4, Dpyd, Dqx1, Dsc2, Dse, Dsg1c, Dsg2, Dst, Dtx3l, Dus4l, Dusp11, Dusp12, Dusp16, Dusp6, Dusp7, Dvl1, Dynll2, Dynlt1f, Dynlt3, Dzank1, E2f1, E2f7, E2f8, Ear2, Ebp, Ebpl, Echdc3, Eci3, Ecm1, Ect2, Edem2, Edf1, Eeig1, Efhc1, Efhd2, Egfl7, Ehd3, Eif2s3x, Eif4a2, Eif4e3, Eif4ebp1, Eif5a, Ell, Ell2, Ell3, Elof1, Emc10, Emc9, Eng, Enpep, Enpp1, Entpd1, Ep300, Epas1, Hlf, Epha1, Ephb6, Epop, Epsti1, Erap1, Erg, Ergic1, Ergic2, Erp44, Esrra, Esrrg, Etfa, Etfb, Etnk2, Etv1, Exd2, Exog, Exosc10, F11, F13b, F3, F7, Fabp1, Fads1, Fads2, Fah, Fahd2a, Fam107a, Fam107b, Fam111a, Fam120a, Fam120b, Fam149b, Fam161a, Fam167a, Fam174b, Fam174c, Fam234b, Fam47e, Fam76a, Fam8a1, Fars2, Fasn, Fastkd1, Fbf1, Fbh1, Fbxl20, Fbxo3, Fbxo31, Fcamr, Fcer1g, Fcgr2b, Fcgr3, Fcgr4, Fchsd2, Fcna, Fdx1, Fech, Fem1b, Fermt3, Fes, Fgd2, Fgd4, Fgf1, Fgfrl1, Fggy, Fgl2, Fgr, Fhad1, Filip1l, Fitm2, Fkbp4, Fkbp5, Flcn, Flnb, Flrt3, Fmn1, Fmo2, Fmo4, Fmo5, Fmr1nb, Fnip1, Fnip2, Folr2, Foxo1 (PMID 39298647)
- Foxo3, Frmd4a, Frrs1, Ftl1, Fut8, Fyb1, Fzd4, Fzd8, Gabarap, Gabarapl1, Gabbr2, Gadd45a, Galk2, Galm, Galns, Galnt11, Galt, Gamt, Ganc, Gapdh, Gapdhs, Garem1, Gas2, Gas6, Gask1a, Gata5, Gatb, Gatd3a, Gatm, Gba2, Gbp2b, Gbp3, Gbp4, Gbp5, Gbp6, Gbp8, Gbp9, Gc, Gcat, Gcdh, Gch1, Gck, Map4k2, Gckr, Gcnt2, Gda, Gde1, Rgs16, Gdf2, Gfm1, Gfm2, Gga2, Ggh, Ghitm, Ghr, Gid4, Gimap4, Gimap7, Gin1, Gins4, Gjc3, Glo1, Glrx3, Glrx5, Gls2, Glt1d1, Glud1, Glul, Glyat, Glyctk, Gmfb, Gmnn, Gna14, Gne, Gng10, Gng12, Gnpda1, Gnptg, Gns, Golga7, Golt1a, Gp2, Gpam, Gpank1, Gpat3, Gpat4, Gpbp1l1, Gpcpd1, Gpd1l, Gphn, Gpi1, Gpr107, Gpr108, Gpr155, Ackr5, Gprin3, Gpx1, Gramd2b, Grem2, Grid1, Grpel2, Grtp1, Gsap, Gskip, Gsta2, Gsta4, Gstk1, Gstm1, Gstm2, Gstm6, Gstm7, Gstp3, Gstt2, Gstz1, Gtf2a2, Gtpbp4, Guca1a, Gucy1b1, Gulo, Gvin2, Gvin3, Gypc, Gzf1, Gzma, Gzmb, H1f4, H2-Aa, H2-Ab1, H2az1, H2az2, H2bc4, H2bc6, H2-DMa, H2-DMb1, H2-Eb1, H2-K1, H2-M3, H2-Q1, H2-Q7, H2-T22, H2-T25, Haao, Habp2, Hagh, Hamp2, Hao1, Hao2, Hars2, Havcr1, Hbb-bs, Hck, Hcls1 (PMID 39298647)
- Hdac9, Hdgf, Hdhd2, Hectd3, Herc6, Herpud1, Hes1, Hes6, Hexa, Hexb, Hgfac, Hhipl1, Hibadh, Higd1a, Hikeshi, Hint3, Hipk1, Hivep2, Hjurp, Hk1, Hk3, Hltf, Hmgn5, Hnf1a, Hnrnpc, Hnrnpll, Homer2, Hpcal1, Hpd, Hpdl, Hpgd, Hpn, Hps4, Hps5, Hs3st3a1, Hs3st3b1, Hs6st1, Hsbp1, Hsd3b3, Hspa2, Hspd1, Hspe1, Htra4, Hycc2, Hykk, Id1, Idh1, Idh2, Idh3b, Ido2, Ifi202b, Ifi204, Ifi207, Ifi208, Ifi209, Ifi211, Ifi27, Ifi27l2a, Ifi30, Ifi35, Ifi44, Ifih1, Ifit1, Ifit1bl2, Ifit2, Ifit3, Ifit3b, Ifitm3, Ifngr1, Ifrd2, Ift80, Igfals, Igfbp4, Igsf6, Igsf8, Il10ra, Il11ra1, Il15, Il15ra, Il1r2, Il1rn, Il2rb, Il2rg, Il34, Il6ra, Ildr2, Ilrun, Impg2, Inf2, Inip, Inmt, Ints13, Ints8, Ip6k1, Ipmk, Ipo5, Ipo8, Iqcg, Iqgap2, Irag2, Ireb2, Irf1, Irf2, Irf2bp1, Irf2bpl, Irf5, Irf7, Irx1, Isoc1, Ist1, Itch, Itga2, Itga9, Itgal, Itgb2, Itgb3bp, Itm2b, Itpr1, Itpr2, Itpr3, Itprid2, Ivd, Ivns1abp, Iyd, Jam2, Jchain, Jdp2, Josd1, Kansl1, Katna1, Kbtbd11, Kcna2, Kcnip3, Kcnk5, Kcnn2, Kcnq3, Kctd2, Kdm7a, Kdsr, Kif11, Kif15, Kif1a, Kif23, Kifc5b, Kit, Klc4, Klf10, Klf13, Klf6, Klhl11 (PMID 39298647)
- Klhl13, Klhl21, Klhl22, Klhl24, Klhl26, Klhl3, Klhl33, Klhl42, Klhl9, Klk1, Klra2, Klrk1, Kmo, Knstrn, Kri1, Krt13, Krt16, Krt23, Krt4, Krt6a, Krt72, Krtdap, L2hgdh, Lag3, Lama3, Lamp1, Lamtor2, Lamtor5, Laptm4a, Laptm5, Lats2, Lbh, Lcp2, Ldlrad3, Lect2, Leprot, Lfng, Lgals1, Lgals4, Lhx6, Lifr, Lig1, Lilra5, Lima1, Limd2, Lime1, Lims2, Lin7c, Lin9, Lipg, Llph, Lman2l, Lmbrd2, Lmnb1, Lmo7, Lmod2, Lnx1, Lonp1, Lonrf1, Lpcat3, Lpin1, Lrat, Lrit2, Lrp12, Lrp3, Lrp4, Lrp6, Lrrc28, Lrrc56, Lrrc8c, Lsm14a, Ltc4s, Ly6e, Ly6g2, Ly86, Ly9, Lyn, Lypla1, Lyrm7, Lyz2, Lztr1, M6pr, Macir, Maco1, Macrod1, Macrod2, Mad2l1, Maf, Mafb, Maff, Man1a, Man2a1, Manea, Maob, Map1lc3b, Map2k3, Map3k13, Map3k5, Map3k6, Map4, Mapk14, Mapre2, Marcks, Marco, Marveld1, Mast3, Mat2a, Mbl2, Mbnl2, Mbtps1, Mccc1, Mccc2, Mcee, Mcl1, Mcm10, Mcm6, Mctp2, Mcts1, Mcur1, Mdh1, Mecp2, Med1, Med12l, Melk, Mepce, Mertk, Mettl17, Mettl9, Mfn2, Mfsd11, Slc60a2a, Mga, Mgam, Mgll, Mgme1, Mgst3, Mia2, Mia3, Mid1ip1, Mien1, Mif, Mipep, Mki67, Mkks, Mknk2, Mlxip, Mlxipl, Mlycd, Mmaa, Mme, Mmp13 (PMID 39298647)
- Mmp15, Mmrn2, Mmut, Mndal, Mob4, Morc3, Mpnd, Mpp1, Mpv17l, Mpzl2, Mrap2, Mrc1, Mrpl23, Mrpl3, Mrpl38, Mrpl39, Mrpl42, Mrpl9, Mrps21, Kdg4, Ms4a4b, Ms4a4c, Ms4a6b, Ms4a6c, Ms4a6d, Ms4a8a, Msn, Msr1, Msrb1, Mt1, Mt3, Mtarc2, Mtf1, Mtfr1, Mthfs, Mthfsl, Mtif3, Mtmr7, Mto1, Mtr, Mtrfr, Mtss1, Mug2, Mul1, Mup1, Mup11, Mup13, Mup14, Mup15, Mup3, Mup16, Mup18, Mup19, Mup2, Mup20, Mup22, Mup7, Mup8, Mup-ps12, Mup-ps16, Myadm, Mycl, Myct1, Myh11, Myl12b, Myl6, Mylk, Myo18a, Myo1e, Nmi, Myo1f, Myo9a, N4bp2, N4bp2l1, Naa38, Naa60, Naaladl2, Nadk, Nadk2, Naip2, Nalf1, Nampt, Narf, Nat1, Nat2, Nat8f1, Nat8f7, Natd1, Naxe, Nbdy, Ncam2, Ncaph, Ncf1, Nckap1l, Ncoa4, Ndel1, Ndfip1, Ndfip2, Ndrg3, Ndufa13, Ndufa5, Ndufa7, Ndufab1, Ndufaf4, Ndufaf6, Ndufb10, Ndufb11, Ndufs1, Ndufs2, Ndufs4, Ndufs8, Necap1, Rmp64, Nfam1, Nfkbia, Nfya, Ngef, Nherf1, Nherf2, Nhlrc2, Nhsl3, Nit2, Nlrc5, Nlrp6, Nmd3, Nme1, Nme2, Nmnat3, Nmrk1, Nmt2, Nnmt, Nnt, Noa1, Nos1, Npc1, Npc2, Npr2, Nptn, Nqo1, Nqo2, Nr1d2, Nr1i2, Nr1i3, Nr2c2, Nr3c1, Nrcam, Nrn1, Nsg1, Nt5c3, Nt5dc3, Ntn4, Nub1 (PMID 39298647)
- Nucb1, Nudt12, Nudt16, Nudt9, Nuf2, Nufip2, Nuggc, Nup62, Nusap1, Nxt2, Oas1a, Oas1g, Oas2, Oas3, Oasl2, Ociad2, Odc1, Oga, Ogdh, Ogfrl1, Ogt, Oit3, Olfml1, Omd, Ormdl1, Ormdl2, Osbp2, Osbpl1a, Osbpl3, Osbpl5, Osbpl8, Otud4, Otulinl, P2ry1, P2ry12, P2ry13, P2ry14, P2ry4, P4ha1, Pagr1a, Pah, Paics, Paip2, Palmd, Pank3, Paox, Papss2, Park7, Parp11, Parp16, Parp6, Parva, Pcbd1, Pcbd2, Pccb, Pcf11, Pcgf5, Pck2, Pclaf, Pcmtd1, Pcmtd2, Pcsk4, Pcsk6, Pctp, Pcyox1, Pcyox1l, Pdcd10, Pde1a, Pde3b, Pde4c, Pde4dip, Pde7b, Pdha1, Pdia3, Pdia6, Pdk1, Pdk2, Pdp2, Pdxk, Pdxp, Pdzk1, Pdzk1ip1, Pea15a, Pecam1, Pemt, Pepd, Per1, Per3, Pex11a, Pex26, Pex6, Pfdn2, Pfdn6, Pfkfb1, Pfkfb2, Pfkfb3, Pgap1, Pgd, Pgghg, Pgm1, Pgm2l1, Pgpep1, Pgrmc1, Phaf1, Phf11b, Phf20, Phkb, Pianp, Picalm, Pigc, Pih1d1, Pik3ap1, Pik3c3, Pik3cb, Pim1, Pipox, Pira1, Pirb, Pitpnc1, Pitpnm2, Pitrm1, Pkd2, Pklr, Pkn2, Pkp4, Pla1a, Pla2g15, Pla2g6, Plac8, Plau, Plcb1, Plce1, Pld4, Plekha2, Plekhb2, Plekhg3, Plk1, Plk5, Plp1, Plscr2, Pmel, Pml, Pmpcb, Pnpla2, Pnpla3, Pnpla5, Pogk, Pola1, Polb, Pold1 (PMID 39298647)
- Pole, Poli, Polr2b, Polr2f, Polr2g, Polr2h, Polr2m, Pon3, Por, Ppargc1b, Ppat, Ppfia4, Ppia, Ppib, Ppid, Ppif, Ppip5k2, Ppl, Ppm1k, Ppm1m, Ppox, Ppp1r15b, Ppp1r16a, Ppp1r18, Ppp1r36, Ppp1r3g, Ppp1r9b, Ppp2r5e, Ppp4r4, Ppt1, Pptc7, Ppwd1, Praf2, Prc1, Prdm15, Prdx2, Prdx4, Prdx6, Prelp, Prex1, Prex2, Prkaa1, Prkacb, Prkcq, Prkn, Prkra, Prlr, Prnp, Prodh, Prodh2, Prom1, Prox1, Prpf18, Prpf8, Prps1l3, Prr3, Prr36, Prr5, Prr5l, Prss53, Psmb10, Psmb8, Psme1, Psme2, Pstpip2, Ptbp3, Ptdss1, Pten, Ptgds, Ptger1, Ptgis, Ptgr1, Ptgr2, Ptgr3, Ptgs1, Ptk2b, Ptms, Ptp4a1, Ptprc, Ptprd, Ptprj, Ptprm, Pts, Pus3, Pxmp2, Pycr2, Pycr3, Pygo1, Pyroxd2, Qdpr, Rab10, Rab20, Rab27a, Rab30, Rab3ip, Rab43, Rab9, Rabgap1l, Rabgef1, Rac2, Rad1, Raet1e, Ralgapa2, Rap2a, Rapgef4, Rapgef5, Rarres2, Rasa3, Rasa4, Rassf4, Rassf6, Rb1cc1, Rbm12b2, Rbm39, Rbm47, Rbm5, Rbp1, Rc3h1, Rcbtb1, Rchy1, Rcl1, Rdh11, Rdh16f2, Rdh5, Rdm1, Rdx, Recql4, Reep3, Reg1, Rere, Retreg1, Rev1, Rexo5, Rfc5, Rftn2, Rfx1, Rgl2, Rgn, Rgs12, Rgs2, Rgs3, Rgs9, Rhbdd2, Rhbdf1, Rhbg, Rhobtb1, Rictor, Rida, Riok2, Riox1 (PMID 39298647)
- Ripk4, Rmnd1, Rmnd5a, Rnaset2a, Rnaset2b, Rnd2, Rnf128, Rnf13, Rnf145, Rnf152, Rnf167, Rnf169, Rnf186, Rnf19b, Rnf214, Rnf31, Rnf39, Rnf41, Rock2, Ropn1l, Rpa1, Rpe, Rph3a, Rpia, Rpl15, Rpl22l1, Rpl35a, Rpn2, Rpp21, Rpp25l, Rprd1a, Rps29, Rps4x, Rpsa, Rrm2, Rsad2, Rsph4a, Rtn4ip1, Rufy3, Rwdd3, Ryk, S100a13, S100g, S1pr5, Saa4, Sacs, Samd9l, Sar1b, Sardh, Sbk1, Scd1, Scimp, Scnn1a, Sdc3, Sdc4, Sdf4, Sdha, Sdhb, Sds, Sec11c, Sec23a, Sec24a, Sec61b, Sectm1a, Selenbp1, Selenof, Selenow, Sema3d, Sema3e, Sema4g, Sema6d, Sephs2, Septin8, Serf1, Serf2, Serinc3, Serpina12, Serpina6, Serpina7, Serpinb8, Serpinb9b, Serpinc1, Serpind1, Serpine2, Serpinf1, Serpinh1, Setd3, Setd4, Sf3b1, Sf3b2, Sfi1, Sft2d2, Sfxn1, Sfxn2, Sfxn5, Sgo1, Sh2b3, Sh2d4a, Sh3bgrl, Sh3bgrl3, Mnmip1, Shb, Shbg, Shisa5, Shld1, Shld2, Shmt1, Shmt2, Shpk, Shprh, Siglec1, Siglece, Sik3, Sinhcaf, Sipa1, Sipa1l2, Sla, Slain2, Slamf8, Slc10a2, Slc10a5, Slc12a3, Slc12a6, Slc14a1, Slc15a4, Slc16a10, Slc16a12, Slc16a2, Slc16a5, Slc17a2, Slc17a3, Slc1a2, Slc67a1, Slc22a23, Slc22a26, Slc22a27, Slc22a28, Slc22a29, Slc22a30, Slc22a5, Slc23a1, Slc23a2, Slc25a13, Slc25a17, Slc25a23, Slc25a32, Slc25a34, Slc25a42, Slc25a44, Slc25a47 (PMID 39298647)
- Slc25a51, Slc26a1, Slc2a2, Slc2a9, Slc30a9, Slc31a1, Slc35a1, Slc35e2, Slc37a4, Slc38a2, Slc38a3, Slc38a4, Slc39a14, Slc3a2, Slc40a1, Slc41a3, Slc43a3, Slc44a3, Slc46a1, Slc46a3, Slc47a1, Slc5a6, Slc6a9, Slc7a11, Slc7a2, Slc8a2, Slc8b1, Slco2b1, Slfn2, Slfn5, Slfn9, Smarca2, Smarca5, Smarcd2, Smc4, Smco2, Smg7, Smim10l1, Smndc1, Smoc1, Sms, Smurf2, Snai2, Snai3, Snap29, Snrk, Snrnp25, Snrnp48, Snta1, Sntg2, Snw1, Snx10, Snx25, Snx3, Soat1, Sod1, Sod2, Sod3, Sorbs1, Sord, Xdh, Sox18, Sp100, Sp110, Sp140, Spa17, Spag1, Spag9, Sparcl1, Spata2l, Spats2l, Spc25, Spcs1, Spg7, Spic, Spp2, Spred1, Spry4, Spsb4, Sqor, Srbd1, Srd5a1, Srebf1, Srp9, Srsf4, Ssh2, Ssr4, St13, St3gal5, St6galnac2, St6galnac4, Stab1, Stag2, Stap1, Stard10, Stard5, Stat2, Stim2, Stk3, Stk35, Stk39, Stk4, Stmn1, Stmn2, Stmp1, Stradb, Strn3, Stx11, Stxbp6, Suds3, Sugct, Sulf2, Sult1a1, Sult1b1, Sult1c2, Sult1d1, Sult2a2, Sult2a3, Sult2a5, Sult2a6, Sult2a8, Sult5a1, Sumo1, Supt4b, Susd6, Swap70, Swi5, Syde2, Syne2, Synj2bp, Syt1, Syt11, Sytl2, Sytl5, Tab1, Tagap1, Tagln, Taldo1, Tango2, Tapbp, Tardbp, Tars2, Tasor, Tbc1d10a, Tbc1d30, Tbc1d8, Tbcel, Tbkbp1, Tbx21, Tceanc2, Tcf24 (PMID 39298647)
- Tcim, Tcirg1, Tcn2, Tcstv4, Tdp2, Tead2, Tedc2, Teddm2, Tef, Tefm, Tek, Ten1, Tenm3, Tent4a, Tent5a, Tent5c, Tert, Tgds, Tgfbr2, Tgm1, Tgtp2, Thap2, Themis2, Thnsl2, Tial1, Tiam1, Tiam2, Tifab, Timd4, Timm8a1, Timmdc1, Timp3, Tinagl1, Tk1, Tkfc, Tkt, Tlcd1, Tlcd2, Tle3, Tle4, Tle5, Tlr13, Tlr4, Tlr7, Tlr8, Tm6sf2, Tm7sf2, Tm7sf3, Tmbim6, Tmc4, Tmc7, Tmcc1, Tmco1, Tmem106a, Tmem106c, Tmem131l, Tmem140, Tmem14a, Tmem14c, Tmem164, Tmem183a, Tmem184b, Tmem185a, Tmem208, Tmem220, Tmem237, Gprasp3, Tmem25, Tmem256, Tmem265, Tmem33, Tmem35b, Tmem37, Tmem45b, Tmem50a, Tmem63a, Tmem68, Tmem86b, Tmem94, Tmf1, Tmie, Tmlhe, Tmsb4x, Tmt1a, Tmt1a3, Tmtc4, Tnc, Tnfaip8, Tnfaip8l3, Tnfrsf11a, Tnfrsf14, Tnfrsf1b, Tnfsf10, Tnfsf12, Cnot12, Tns1, Tns3, Tollip, Tomm40l, Tomm5, Top1, Top2a, Tox, Tpcn1, Tpmt, Tppp, Tpt1, Trak1, Trap1, Treml6, Trhde, Trim24, Trim26, Trim28, Trim30a, Trim34b, Trim44, Trim6, Trim7, Trim8, Trip12, Trit1, Trmt10c, Trmt1l, Trmt2b, Trp53bp2, Trpm2, Trpm7, Tsc1, Tsc22d4, Tsku, Tspan12, Tspan13, Tspan4, Tst, Tstd1, Ttc17, Ttc21b, Ttc36, Ttc38, Ttc7b, Ttf2, Ttll8, Ttr, Tuba1a, Tuba1b, Tubb4a, Tubb5, Tufm, Tusc3 (PMID 39298647)
- Tut4, Twf2, Twist1, Txlng, Txn1, Txn2, Txndc16, Txnl4a, Tyrobp, Uba7, Ubb, Ubc, Ube2b, Ube2g1, Ube2h, Ube2l6, Ube2u, Ubr2, Ubtd1, Ubxn2b, Uck1, Ucp2, Ufc1, Ugp2, Ugt1a1, Ugt1a10, Ugt1a5, Ugt1a6b, Ugt2a3, Ugt2b1, Ugt2b36, Ugt2b37, Ugt2b38, Ugt2b5, Ugt3a1, Uhrf2, Ulk1, Ulk2, Umps, Unc93b1, Uox, Upb1, Upf1, Upp1, Upp2, Uqcc1, Uqcc2, Uqcr11, Uqcrb, Uqcrc2, Urah, Uroc1, Usp2, Usp3, Usp38, Usp50, Usp8, Ust, Utp25, Utrn, Uvrag, Vac14, Vamp1, Vamp3, Vamp7, Vav1, Vcam1, Vcpip1, Vcpkmt, Vdac1, Vill, Vim, Vipas39, Vipr1, Vkorc1, Vldlr, Vopp1, Vps13a, Vps39, Vps9d1, Vsig2, Vsig4, Vsir, Vwa3b, Wac, Was, Wbp1, Wbp1l, Wdcp, Wdfy1, Wdr36, Wdr45b, Wdr48, Wdr82, Wdr86, Wee1, Wfdc17, Wfdc2, Wipf3, Wnk4, Wscd1, Wwp1, Xlr, Xpnpep3, Xylb, Yeats4, Yif1b, Yipf1, Ypel3, Ypel5, Ythdc1, Zbtb16, Zbtb2, Zbtb39, Zc3h4, Zc3h8, Zc3hav1, Zcchc14, Zcchc2, Zcchc24, Zcchc8, Zcwpw1, Zfand4, Zfp113, Zfp12, Zfp174, Zfp275, Zfp276, Zfp277, Zfp292, Zfp369, Zfp385b, Zfp397, Zfp429, Zfp445, Zfp456, Zfp457, Zfp467, Zfp493, Zfp516, Zfp553, Zfp612, Zfp629, Zfp647, Zfp65, Zfp708, Zfp748, Zfp759, Zfp768, Zfp788 (PMID 39298647)
- Zfp799, Zfp809, Zfp868, Zfp871, Zfp874a, Zfp931, Zfp934, Zfp946, Zfp953, Zfp955a, Zfp970, Zfp971, Zfp973, Zfp979, Zfp983, Zfp992, Zfp995, Zfr, Zfyve1, Zfyve9, Zhx2, Zkscan14, Zmat1, Zmym5, Zmym6, Zmynd8, Znfx1, Znhit1, Zpr1, Zranb1, Zranb2, Zranb3, Zscan2 (PMID 39298647)
- Aacs, Aatk, Abcd2, Abhd3, Abi3bp, Acaa2, Acacb, Acadl, Acadvl, Acbd6, Acly, Aco2, Acot11, Acsm3, Acss2, Acta1, Actn2, Actn3, Acyp2, Adamts4, Adcy10, Adss1, Agl, Agmat, Agpat2, Aif1l, Alb, Aldh1a7, Aldoa, Amy1, AMY2, Angptl1, Ankhd1, Ankrd23, Anp32a, Anxa8, Apoa4, Apobec2, Apol7c, Apoo, Arl4a, Asb14, Asb5, Asxl3, Atp1a3, Atp2a1, Atrnl1, Bard1, Barx2, Bche, Bcl6b, Cacna1d, Cacna1s, Calhm4, Calm4, Camp, Cant1, Casq1, Catsperg2, Cav3, Ccl5, Ccser2, Cd27, Cd3d, Cd3g, Cd6, Cd8a, Cd8b1, Cd93, Cdo1, Cebpb, Ces1g, Ces1f, CES3, Cgref1, Chchd10, Chdh, Chn1, Chpt1, Chrdl1, Chrnb2, Chst1, Cib2, Cidea, Cimip4, Cish, Ckm, Ckmt2, Cldn22, Clec4e, Clic5, Cmbl, Cmya5, Coq8a, Cox6a2, Cox7a1, Cox8b, Cpn2, Cpne1, Cpt1b, Creb3l3, Crls1, Cxcr6, Cyb5b, Cycs, Cyp2e1, Cyp2f2, Cys1, Cystm1, Cytl1, Dact1, Dapk2, Ddit4l, Ddo, Dennd2b, Des, Dgat2, Dgka, Dhdh, Dkk2, Dlat, Dnah14, Dnajb8, Dpt, Duox2, Echdc1, Eci1, Edn2, Ehhadh, Elovl3, Elovl6, Eno3, Enpp3, Ero1b, Etfdh, Exd1, Fabp3, Fabp5, Fam13a, Fam78a, Fcho2, Fcrla, Fdft1, Fdps, Fgb, Fgg, Fhl1, Fn3k, Fndc1, Foxi1 (PMID 19484750)
- G0s2, Gab1, Galntl6, Gas2l1, Gbe1, Gimap1, Gpd1, Gpd2, Gpr37, Gpt, Gpt2, Gsta1, Gsta3, Gys2, H2-Q10, Hadh, Hadhb, Hmcn2, Hmgcs1, Hoga1, Hrc, Hsd11b1, Hsd17b12, Hsf4, Hspb3, Idh3a, Idi1, Igh-VJ558, Immp2l, Insig1, Itgb8, Kcnd2, Kcne5, Kcnk7, Klhl2, Klrd1, Kndc1, Krt10, Krt25, Krt27, Krt28, Krt71, Krt80, Krtap17-1, Krtap6-3, Ky, Lactb2, Larp4b, Lat, Lca5l, Lck, Lctl, Ldb3, Ldhb, Lef1, Letmd1, Lgi1, Lipc, Lman1, Loricrin, Lpin2, Lrrc19, Lrtm1, Lss, Mapkapk2, Mb, Mbp, Mcrip2, Me1, Mest, Mfng, Mlana, Mlf1, Mpc1, Mpc2, Mrps17, Mtarc1, Mtfp1, Mybpc2, Myh2, Myh4, Myh7, Myh8, Myl1, Mylpf, Myo18b, Myo5b, Myom1, Myom2, Myot, Myoz1, Myoz2, Ndufb8, Neb, Negr1, Nepn, Nid2, Nkd1, Nkx2-9, Noct, Nphp4, Npr3, Npvf, Nrap, Nrep, Nsdhl, Numa1, Nupr1, Odad4, Opn3, Or2y3, Or5w8, Or8u3, Orm1, Orm2, Os9, Osgepl1, Ovol1, P2rx5, Pak2, Pakap, Pald1, Pank1, Paqr8, Parm1, Pcolce2, Pcx, Pdgfrl, Pdhb, Pdhx, Pdik1l, Pdk4, Pdlim3, Pfkm, Pgam2, Pgk2, Phf8, Phgdh, Phlda3, Pi16, Pkm, Plekhn1, Plin2, Pmvk, Ppa1, Ppara, Ppm1h, Ppp1r14c, Ppp1r1a, Ppp1r3b (PMID 19484750)
- Prdm8, Prkaa2, Prkd1, Prnd, Ptchd4, Ptger3, Ptprz1, Pvalb, Pygl, Pygm, Rasl12, Rbfox1, Rbp4, Rbp7, Retn, Rflnb, Rgs5, Rorc, Rrp1b, Rtn2, Rtn4, Ryr1, Ryr3, Satb1, Sbf1, Sbpl, Sc5d, Scara5, Scd2, Sdk2, Sec14l4, Sema3c, Septin4, Sin3b, Skap1, Slc16a14, Slc25a1, Slc25a10, Slc25a19, Slc25a48, Slc2a4, Slc2a5, Slc36a2, Slc7a4, Slc9a2, Slc9a4, Smap1, Smpx, Sort1, Sox7, Sox9, Sprr4, Sqle, Srfbp1, Srl, St3gal6, St6galnac5, Stac3, Stx16, Sucla2, Suclg1, Sucnr1, Svip, Sycp3, Synpo2, Sypl2, Syt12, Syt6, Tcea3, Tcf15, Tead1, Tekt1, Tex2, Tex9, Tfr2, Thrsp, Tinag, Tmem120b, Tmem182, Tmem38a, Tmod4, Tnfrsf13c, Tnks2, Tnnc2, Tnni2, Tnnt3, Tpm1, Tpm3, Trbv14, Trdn, Treh, Trim3, Trim54, Trim68, Tshr, Tspan1, Tspyl3, Ttn, Tuba8, Ucp1, Uhmk1, Unc5b, Vmn1r73, Wdr91, Wfikkn1, Xcl1, Zfp109, Zfp36l2, Zfp383, Zfp958, Zkscan1, Zswim1 (PMID 19484750)
- Alms1, Apoe, Bcl2, Cbx2, Cited2, Drd1, Ebf1, Edn3, Ets1, Foxs1, Fzd10, Fzd7, Hgf, Hip1, Hmga2, Ikzf2, Il7r, Itga1, Kat2b, Klf15, Map2k6, Map2k7, Mcc, Meis2, Msc, Mterf2, Ndp, Ngf, Nr1d1, Nr2f2, Ntrk2, Pde5a, Pik3r1, Prickle1, Ptch1, Ptx3, Rgmb, Rorb, Runx1t1, Sox17, Sox4, Sp4, Tfap4, Thbs1, Thrb, Tle1, Zfpm2 (PMID 25210133)
- Arpp19, Cdk2ap2, Cidec, Crtac1, Cul3, Fgfr2, Gar1, Gnas, Gngt2, Guk1, Hcfc1r1, Hnmt, Hnrnpd, Khk, Lipe, Lrrc40, Ly6a, Ly6c1, Maged2, Slc60a1, Moap1, Mpv17, Mrpl21, Msantd4, Myg1, Ntan1, Ppp5c, Prg2, Rabac1, Rpl22, Rps2-ps10, Rsrc2, S100a16, S100a8, Scube1, Slc5a11, Tcp1, Tdrd7, Tgif1, Tmem161a, Tmpo, Ttc23, Tubgcp2 (PMID 30077407)
- Abcb1a, Acadm, Apcdd1, Bnip3l, Ccng2, Cyp4b1, Fcgrt, Flot1, Fmo1, Gbp2, Gm2a, Gstm3, Gstt1, Hs1bp3, Igf1r, Inpp5k, Irf6, Lepr, Matn2, Mxd4, Ncam1, Ndrg2, Penk, Pla2g4a, Pla2r1, Ptpn13, Sfrp2, Smpdl3a, Tgtp1 (PMID 14664709)
- Acrbp, Akap17b, Amer1, Qtgal, Bmf, Cd99l2, Cnrip1, Dtx4, Ip6k2, Kifc2, Lpar4, Lsm10, Mir99ahg, Pik3ip1, Polg2, Sirt3, Thra, Txnip, Zfp688 (PMID 25575267)
- Capn9, Casp6, Ccl27a, Ccne1, Chrna1, Ctsk, Dnmbp, Foxp3, Heph, Il12a, Mmp3, Mtmr4, Nrg4, Pld1, Rcor2, Sparc, Vegfa (PMID 19693291)
- Adra2c, Bex4, Cldn5, Cpxm2, Gli1, Hdc, Hoxd8, Kctd12, Lsp1, Ltbp4, Maoa, Slc29a1, Tcf21, Tgfbi, Zeb1 (PMID 15289156)
- Adamts16, Apln, Aqp1, Cyp26a1, G6pc2, H19, Hhip, Mep1a, Nup210, Rgs8, Tgfbr3, Upk3b (PMID 26879975)
- Apbb2, App, Atm, Bbc3, Elmo2, Gas1, Jade1, Pik3ca, Sgpl1, Sh3glb1, Tnfaip3 (PMID 22467019)
- mt-Co1, Fkbp11, Gstt3, Nucb2, Saa3, Sgk1, Slc13a5, Slc37a1, Tff3 (PMID 28476547)
- Ar, Cyp17a1, Esr1, Esr2, Gpx3, Igf1, Igfbp5, Pgr (PMID 11509743)
- Bmp4, Capn6, Fst, Id2, Sult1e1, Wnt11 (PMID 23144751)
- Abcb11, Abcc2, Nr0b2, Nr1h4, Slco1a1 (PMID 35802278)
- Adipoq, Fabp4, Lpl (PMID 16643890)
- Agtrap, Cyp11a1, Fcgr1 (PMID 14648872)
- Atp2b1, Lif, Slc8a1 (PMID 30061528)
- Fshb, Icam5, Lhb (PMID 26789235)
- Il1b, Mmp10, S100a9 (PMID 27312807)
- Inha, Inhba, Inhbb (PMID 17255206)
- Acvr2b, Bmp7 (PMID 14994273)
- Atp5f1d, Foxa1 (PMID 37657410)
- Ap3d1 (PMID 14681234)
- Bcl2l10 (PMID 24412242)
- C5ar2 (PMID 18615583)
- Cdkn1a (PMID 23684557)
- Clu (PMID 12370124)
- Col1a2 (PMID 19401787)
- Cst8 (PMID 16837735)
- Fmod (PMID 12469912)
- Gnrh1 (PMID 10537130)
- Gnrhr (PMID 17185802)
- Hoxa10 (PMID 16985261)
- Igfbp3 (PMID 19341330)
- Insl3 (PMID 19428929)
- Krt19 (PMID 17640349)
- Mir34b (PMID 22113133)
- Npy (PMID 30524225)
- Per2 (PMID 18728223)
- Pomc (PMID 29092056)
- Rag1 (PMID 8010988)
- Runx2 (PMID 29428397)
- Slc24a3 (PMID 19464262)
- Star (PMID 14630719)
- Tgfb1 (PMID 19279558)
- Zscan10 (PMID 20615461)

The compound affects the expression of mRNA:
- Adcy6, Adcy7, Adm, Akt1, Alas1, Angpt2, Api5, Asic2, Asns, Atf3, Atf4, Atf5, Auh, Bag2, Bag3, Bdkrb1, Birc2, Bnip3l, Bok, C1qa, C1qb, C1qc, C2, C3, Casp2, Ccl11, Ccl2, Ccl7, Ccn1, Ccnd1, Ccng2, Ccni, Cct3, Cct6a, Cct7, Cct8, Cd14, Cd68, Cdc34, Cdc6, Cdkn1a, Cdkn1b, Cdkn1c, Ceacam1, Cebpa, Cebpb, Cebpz, Cfh, Cfhr1, Cfi, Cftr, Chaf1b, Chek1, Cks1b, Clca1, Cldn4, Cldn7, Clu, Cp, Ctsh, Ctsl, Ctss, Dad1, Ddx21, Ddx24, Ddx3x, Dsg2, Dusp1, Dusp8, E2f1, Ebna1bp2, Efnb1, Egr1, Egr2, Eif1, Eif1a, Eif2s1, Eif2s2, Eif3a, Eif3b, Eif3d, Eif3g, Eif4g2, Eif6, Elavl1, Eng, Etf1, Ets2, Ezh1, F3, Farsb, Fbl, Fen1, Fkbp4, Fos, Fosb, Fxyd3, G3bp2, Gadd45a, Gadd45g, Gal, Gem, Gjb2, Gmnn, Gna13, Gnai1, Grb7, Gsto1, Gstt2, H2-D1, H2-Q1, Hdac5, Herpud1, Hey1, Hnrnpa2b1, Hnrnpd, Hnrnpdl, Hspe1, Id1, Ier2, Ier3, Ifit1, Ifrd1, Il17ra, Irf8, Irf9, Jmjd6, Jun, Junb, Kit, Klf10, Klk1, Klk1b1, Klk1b22, Kpna3, Krt19, Lamp2, Lcn2, Leprot, Lgals3, Lgmn, Lpar1, Lrg1, Ltf, Ltv1, Ly6a, Lyz2, Man2b1, Map2k1, Map2k3 (PMID 15598610)
- Mapk3, Mapkapk2, Mcfd2, Mcm2, Mcm4, Mcm5, Mef2a, Mrpl11, Mrpl12, Mrpl20, Mrpl52, Mrps18b, Muc1, Mx1, Mxd4, Nab2, Ncor2, Nedd4l, Net1, Ngef, Nifk, Nhp2, Nop56, Notch1, Nr4a1, Nrip1, Nxf1, Orc1, Orc6, Pcna, Pdgfra, Pdk4, Pgf, Ptgfr, Pglyrp1, Pim3, Plk1, Plk2, Plk4, Polr1a, Polr2l, Pom121, Ppid, Ppp1r15a, Prmt1, Procr, Prom1, Prrx2, Psmb2, Psmb3, Psmb5, Psmb6, Psmc5, Psmd14, Psmd4, Pspc1, Rab11a, Rae1, Raly, Ramp1, Rap1gap, Rasd1, Rassf1, Rassf5, Rbm8a, Rbmxl1, Rgs16, Rhoc, Rhoq, Rhou, Rnps1, Rock2, Rrm1, Rrm2, Rrs1, Scarb2, Sfpq, Sgk1, Smad7, Smn1, Snrk, Snrpa1, Snrpd1, Socs1, Socs3, Sox11, Sox18, Spp1, Sprr1a, SPRR2A, Sprr2e, Sprr2f, Sprr2g, Sprr2i, Sprr2j-ps, Srsf2, Srsf3, Ss18, Stat5a, Syncrip, Tacstd2, Taf10, Tek, Tfcp2l1, Tgfb2, Tgif1, Tie1, Tle3, Tnfsf12, Tob1, Topbp1, Traf4, U2af1, Ubqln1, Ubtf, Vars1, Vegfa, Wnt4, Wsb1, Wsb2, Zfp36, Zfp36l2, Zfpm1 (PMID 15598610)
- A2ml1, Aass, Abca3, Abcc3, Abcd2, Acin1, Acot1, Acot2, Acsl4, Adar, Adh4, Adipor2, Agt, Ahcyl, Ahsg, Akr1b1, Akr1c6, Alb, Aldh1a1, Amy1, Angptl4, Angptl8, Aox1, Aox3, Apoe, Apol7a, App, Aqp1, Arhgef40, Arrdc2, Asl, Atp6v0d2, Bcar1, Bche, Bcl6, Bpnt1, C6, C8a, Capn3, Carmil1, Ccn2, Cd274, Cfhr2, Cfhr3, Cfhr4, Chil3, Cish, Cldnd1, Clec14a, Cmpk2, Col15a1, Cps1, Crybb3, Crybg3, Ctnnb1, Cxcl14, Cyp17a1, Cyp2c38, Cyp2c39, Cyp2c69, Cyp2d26, Cyp3a11, Cyp3a25, Cyp4a12a, Cyp4f13, Cyp7a1, Dcaf11, Ddah1, Ddit4, Degs1, Degs1l, Derl2, Det1, Dhcr24, Dipk1c, Dlst, Dmgdh, Dnmbp, Dyrk1b, Eif4e, Emc8, Eno1, Ephx1, Etnppl, F2, F2r, Fhit, Fmo3, Foxa3, Frmd8, Furin, Gbp10, Gbp2, Gbp7, Ginm1, Glb1, Golm1, Got1, Gpt2, Grk3, Grn, H2-Q10, H2-Q2, H2-Q4, Hhex, Hmgcr, Hsd11b1, Hsd17b13, Hsd17b6, Hsd3b1, Hsd3b2, Hsd3b5, Ifi203, Igtp, Iigp1, Inhbe, Inhca, Irgm1, Irgm2, Isg15, Itgam, Jade1, Klhdc7a, Kyat3, Lcat, Ldhd, Lgals3bp, Lonrf3, Lratd2, Lurap1l, Ly6d, Lyve1, Marchf9, Mfsd2a, Micu2, Mpc1, Mpeg1, Mpo, Mrpl15, Mt2, Mthfd1, Mup17, Mup21, Myc, Myom2, Nat8f2, Neu1, Nipal1, Nipsnap1, Nos3 (PMID 39298647)
- Nox4, Npc1l1, Nr1d1, Nrarp, Nrp1, Nt5e, Nudt7, Nxpe2, Oasl1, Ogfr, Orm1, Orm2, Osgin1, Otc, Pank1, Parp12, Parp14, Parp9, Pcp4l1, Pcyt2, Phldb2, Plin4, Plk3, Pm20d1, Pon1, Ppp1r10, Ppp2r2d, Ppt2, Prdx3, Prkag2, Proc, Prok1, Prom2, Psmb9, Ptger3, Rad51d, Rasgef1b, Rassf3, Rcan2, Rigi, Rims4, Rnf213, Rpl21, Rpp38, Rtp4, S100a8, S100a9, Saa1, Saa2, Sall1, Samhd1, Scamp5, Selenbp2, Serpina3f, Serpina3g, Slc13a3, Slc16a7, Slc17a4, Slc22a1, Slc22a7, Slc25a45, Slc35a3, Slc35d2, Slc3a1, Slc43a1, Slc66a1, Slco1a4, Slco1a8, Smlr1, Socs2, Sorbs3, Srsf5, St6gal1, Stat1, Stbd1, Sult2a1, Sult2a7, Sult3a1, Sult3a2, Sun2, Sybu, Sympk, Tap1, Tap2, Tat, Tmco4, Tmem106b, Tmem254, Tns2, Tor1aip2, Tpm3, Tprkb, Trafd1, Tram1, Trf, Trim12a, Trim25, Trp53inp1, Trpm6, Tsc22d1, Ttc39a, Ttc39c, Ugt1a9, Ugt3a2, Ush2a, Usp18, Vnn1, Xpo7, Zbp1, Zrsr2-ps1, Zwint (PMID 39298647)
- Aco1, Alad, Alox12e, B2m, Cdo1, Cpox, Cyb561, Gucy1b1, Heph, Hfe, Hmbs, Hmox1, Nthl1, Sfxn1, Slc11a1, Slc11a2, Tfrc (PMID 16684588)
- Csrp3, Galnt13, Myh1, Myl2, Ngp, Pdgfd, S100g, Tnnc1, Tnnt1 (PMID 19484750)
- Bub1b, Csnk2a2, Dedd, Ercc5, Fermt2 (PMID 15721199)
- Cyba, Ncf2, Sod2, Sod3 (PMID 16195479)
- Ctsk, Runx2 (PMID 17166402)
- Ccnd3 (PMID 9094091)
- Cyp2b10 (PMID 7771797)
- Dio1 (PMID 16959840)
- Il1b (PMID 27766701)
- Kiss1 (PMID 15919741)
- Lsm14a (PMID 30077407)
- Nr5a1 (PMID 29092056)
- Pgr (PMID 21195146)

The compound results in increased expression of protein:
- Aaas, Ace, Add3, Adpgk, Akt1s1, Alpl, Arfip2, Ccdc127, Ccdc91, Cdk7, Chp1, Ckap4, Col15a1, Crispld2, Ctdp1, Cyth1, Dhx29, Dip2b, Ehd2, Eif1, Fbp1, Fhip1a, Gstt1, Gtf3c2, Heatr6, Hp, Hspa4, Hypk, Irak3, Isyna1, Kdm2a, Khdrbs3, Kpna2, Krt14, Krt15, Krt5, Lama5, Lamb2, Lrrc58, Minpp1, Mios, Myo1b, Ndufa9, Nelfcd, Nifk, Odr4, Os9, Pals2, Pdcd4, Pex5, Plekhf2, Plod2, Pold1, Polr3f, Postn, Ppp2r1b, Qsox1, Ralgapa1, Rb1, Ric8a, Ripk3, Rpia, Rpp38, Senp3, Slc5a8, Smad4, Sqstm1, Stat5a, Stk24, Stx12, Tbpl1, Vps33a, Vtn, Xiap (PMID 26903627)
- Abi1, Fosl1, Il1rl1, Orm1, Orm2, Vegfa (PMID 20025956)
- Ccnd1, E2f1, Gadd45b, Mdm2, Myc (PMID 23684557)
- Cxcr4, Cxcr5, Icam1, Vcam1 (PMID 17578864)
- Muc1, Slc8a1, Trpv5, Trpv6 (PMID 30061528)
- Cd86, Itgam, Itgax (PMID 28811679)
- G6pc1, Scd1, Sort1 (PMID 28476547)
- Mylip, Npc1l1, Pcsk9 (PMID 39298647)
- Bax, Casp3 (PMID 21882229)
- Bmp2, Runx2 (PMID 31225646)
- C3, Ltf (PMID 11390168)
- Esr1, Esr2 (PMID 14664715)
- Fos, Jun (PMID 11285193)
- Ghrhr, Pou1f1 (PMID 16015026)
- Gper1, Lhb (PMID 29360751)
- Mki67, Pcna (PMID 15845746)
- Alb (PMID 8118110)
- Ccna2 (PMID 15642790)
- Cdt1 (PMID 16966611)
- Cyp7a1 (PMID 35802278)
- Dlg4 (PMID 26969072)
- Egr1 (PMID 25461906)
- Fshb (PMID 17255206)
- Hsp90b1 (PMID 11568360)
- Hspa5 (PMID 17640991)
- Ins2 (PMID 18446233)
- Kdr (PMID 17289903)
- Kiss1 (PMID 29939337)
- Nppc (PMID 9435603)
- Pgr (PMID 11145618)
- Ptgs2 (PMID 14758024)
- Rnf4 (PMID 38857675)
- S100a6 (PMID 26879975)
- Sod2 (PMID 21215799)
- Trp53 (PMID 22314386)
- Vegfd (PMID 20615255)

The compound results in decreased expression of protein:
- Aldh1a3, Arg1, Arhgdia, Atl3, Atp5me, Basp1, Calm1, Ca2, Cd47, Ckb, Ckmt1, Cnn1, Col11a1, Cox5a, Crip1, Csn3, Ddah2, Dmbt1, Dpysl3, Eml2, Epdr1, Fam3c, Fkbp3, Fuca1, Gale, Gpi1, Gsto1, Hadh, Hk1, Hmgn1, Hspb1, Hspe1, Kit, Krt1, Krt10, Krt16, Krt2, Krt4, Krt6a, Krt7, Krt76, Krt79, Lgals3, Lsm12, Map4k5, Mbnl2, Myh11, Myl6, Mylk, Ndrg1, Nqo1, Nucb2, Padi2, Papss1, Park7, Pcp4, Pdlim3, Pdlim4, Pfkp, Pgd, Pgm1, Pkm, Plin2, Prdx3, Prdx5, Prkcsh, Prrc1, Rbp1, Rnh1, Rpl29, S100a10, Selenbp1, Septin5, Sfn, Slc25a5, Src, Sri, Suclg1, Tagln, Tgm2, Thbs1, Tpd52l1, Tpi1, Tpm2, Ugdh, Vdac1, Vdac2, Wfdc18, Ywhag, Zfp148 (PMID 26903627)
- Abcb11, Abcc2, Nr0b2, Nr1h4, Slco1a1 (PMID 35802278)
- Abcg2, Slc22a12, Slc2a9 (PMID 21360409)
- mt-Co1, Cyp17a1, Sgk1 (PMID 28476547)
- Abcg8, Ldlr (PMID 39298647)
- Myod1, Myog (PMID 29680376)
- Adipoq (PMID 25859628)
- Alox5 (PMID 17143502)
- C5ar2 (PMID 18615583)
- Cd36 (PMID 27358406)
- Cttn (PMID 16819149)
- Esr1 (PMID 11145618)
- Esr2 (PMID 17850458)
- Inhba (PMID 17255206)
- Kiss1 (PMID 25269483)
- Lhb (PMID 10709760)
- Slc30a3 (PMID 14681234)
- Sp1 (PMID 38857675)
- Trp53 (PMID 23684557)

The compound results in increased expression of protein alternative form:
- Add3, Crispld2, Pals2, Myo1b, Nifk, Odr4, Pex5, Postn, Qsox1 (PMID 26903627)
- Esr2 (PMID 27634370)

The compound results in decreased expression of protein alternative form:
- Col11a1, Hk1, Kit, Krt10, Map4k5, Myl6, Mylk, Tpm2, Vdac1 (PMID 26903627)

The compound results in increased activity of protein:
- Mmp2, Mmp9 (PMID 19279558)
- Casp3 (PMID 27581038)
- Cyp1a1 (PMID 10072167)
- Esr1 (PMID 18446233)
- Esr2 (PMID 19495926)
- Nfe2l2 (PMID 30114225)
- Nr1i3 (PMID 11075820)

The compound results in increased phosphorylation of protein:
- Akt1, Gsk3b, Rb1 (PMID 15845746)
- Mapk1, Mapk3 (PMID 17174166)
- Irs1 (PMID 15604210)

The compound affects the localization of protein:
- Ncoa1, Ncoa2 (PMID 17556502)
- Ccnd1 (PMID 15845746)
- Mcm3 (PMID 16966611)
- Mmp9 (PMID 37414130)
- Stat5a (PMID 19920132)

The compound results in decreased secretion of protein:
- Ccl2, Il4, Il6, Tnf (PMID 12538720)
- Alb (PMID 19279558)

The compound affects the expression of protein:
- Col3a1, Col6a3 (PMID 20864640)
- Fshb (PMID 10709760)
- Pgr (PMID 23552522)
- Sprr2a1 (PMID 23735658)

The compound results in decreased activity of protein:
- Tgfb1, Tnf (PMID 20962747)
- C3 (PMID 18615583)
- Stat5b (PMID 30114225)

Compound: Estradiol (MeSH D004958)
